MNXR185971: reaction in the MetaNetX namespace

Reaction: Bmp1-L-proline + diphosphate + AMP = L-proline + ATP + ACP
Not balanced or not checked.

The same reaction in each source database:
- ModelSEED rxn44859: ATP + L-Proline + ACP = PPi + AMP + Bmp1-L-proline
